Reaction: a reduced two electron carrier (MNXM36) + 25-hydroxycholesterol (MNXM740834) = cholesterol (MNXM726122) + Acceptor (MNXM8975) + H2O (WATER)
Not balanced or not checked.
Compounds:
- a reduced two electron carrier (MNXM36; metacycM:Donor-H2), H4*, charge 0, SMILES [H][*]([H])([H])[H]
- 25-hydroxycholesterol (MNXM740834; chebi:42977), C27H46O2, charge 0, SMILES C[C@H](CCCC(C)(C)O)[C@H]1CC[C@H]2[C@@H]3CC=C4C[C@@H](O)CC[C@]4(C)[C@H]3CC[C@]12C
- cholesterol (MNXM726122; chebi:16113), C27H46O, charge 0, SMILES CC(C)CCC[C@@H](C)[C@H]1CC[C@H]2[C@@H]3CC=C4C[C@@H](O)CC[C@]4(C)[C@H]3CC[C@]12C
- Acceptor (MNXM8975; keggC:C00028)
- H2O (WATER; mnx:WATER), H2O, charge 0, SMILES [H]O[H]

The same reaction in each source database:
- MetaCyc: cholesterol + H2O + an oxidized electron carrier => 25-hydroxycholesterol + a reduced two electron carrier
- ModelSEED: H2O + Cholesterol + Acceptor = 25-Hydroxycholesterol + Donor-H2

Names: steroid C-25 hydroxylase
EC numbers: 1.17.99.10 (steroid C-25 hydroxylase); 1.17.99.M1
Source identifiers: MetaCyc RXN-19741, ModelSEED rxn44336
MetaNetX MNXR185669
